EC 1.3.99.25: carvone reductase

Reaction catalysed:
- (1R,4R)-dihydrocarvone + A = (R)-carvone + AH2
- (1R,4S)-isodihydrocarvone + A = (S)-carvone + AH2
Comments:
- Participates in the carveol and dihydrocarveol degradation pathway of the Gram-positive bacterium Rhodococcus erythropolis DCL14.
- Has not been purified, and requires an unknown cofactor, which is different from NAD(+), NADP(+) or a flavin.
Class: Oxidoreductases (EC 1.-.-.-) > Acting on the CH-CH group of donors (EC 1.3.-.-) > With other acceptors (EC 1.3.99.-)
Rhea reactions: (1R,4R)-dihydrocarvone + A = (R)-carvone + AH2 (RHEA:32423); (1R,4S)-isodihydrocarvone + A = (S)-carvone + AH2 (RHEA:32427)
